MNXR198752: dimethyl sulfone,FMNH2:oxygen oxidoreductase

Reaction: FMNH2 (MNXM1107623) + H(+) (MNXM1) + dimethyl sulfone (MNXM3978) + O2 (MNXM735438) = FMN (MNXM1364147) + formaldehyde (MNXM1364673) + methanesulfinate (MNXM148351) + H2O (WATER)
Mass and charge balanced.
Compounds:
- FMNH2 (MNXM1107623; chebi:57618), C17H21N4O9P, charge -2, SMILES CC1=C(C)C=C2C(=C1)NC1=C(NC(=O)NC1=O)N2C[C@H](O)[C@H](O)[C@H](O)COP(=O)([O-])[O-]
- H(+) (MNXM1; mnx:PROTON), H, charge 1, SMILES [H+]
- dimethyl sulfone (MNXM3978; chebi:9349), C2H6O2S, charge 0, SMILES CS(C)(=O)=O
- O2 (MNXM735438; chebi:15379), O2, charge 0, SMILES O=O
- FMN (MNXM1364147; chebi:17621), C17H21N4O9P, charge 0, SMILES CC1=C(C)C=C2C(=C1)N=C1C(=O)NC(=O)N=C1N2C[C@H](O)[C@H](O)[C@H](O)COP(=O)(O)O
- formaldehyde (MNXM1364673; chebi:16842), CH2O, charge 0, SMILES [H]C([H])=O
- methanesulfinate (MNXM148351; chebi:133603), CH3O2S, charge -1, SMILES [H]C([H])([H])S(=O)[O-]
- H2O (WATER; mnx:WATER), H2O, charge 0, SMILES [H]O[H]
EC numbers: 1.14.14.35 (dimethylsulfone monooxygenase)

The same reaction in each source database:
- KEGG R11457 (dimethyl sulfone,FMNH2:oxygen oxidoreductase): Dimethyl sulfone + Reduced FMN + Oxygen <=> Methanesulfinic acid + Formaldehyde + FMN + H2O
- ModelSEED rxn45564: O2 + FMNH2 + Dimethyl sulfone = H2O + FMN + Formaldehyde + H+ + methanesulfinate
